demethylsulfazecin (cpd48035) in ModelSEED biochemistry

formula C11H17N4O9S, charge -1, mass 381.337; SMILES C[C@@H](NC(=O)CC[C@@H]([NH3+])C(=O)[O-])C(=O)N[C@@]1(O)CN(S(=O)(=O)[O-])C1=O; InChIKey PTGVQCYXASEEBD-WHHMAUIRSA-M

MetaCyc CPD-25886

Formed in:
- O2 + 2-Oxoglutarate + demethoxysulfazecin => CO2 + Succinate + demethylsulfazecin (rxn59092)
Consumed in:
- S-Adenosyl-L-methionine + demethylsulfazecin <=> S-Adenosyl-homocysteine + H+ + sulfazecin (rxn57189)